Compound: Swertianolin
KEGG compound C10093
Also called: Bellidifolin-8-O-glucoside

Properties:
- Formula: C20H20O11
- Exact mass: 436.1006
- Mol weight: 436.36

Classification:
- Lipids > PK  Polyketides > PK13 Aromatic polyketides > PK1306 Dibenzofurans, griseofulvins, dibenzopyrans and xanthones
- Phytochemical compounds > Polyketides > Pyrones > Xanthenes

Cross-references:
- CAS: 23445-00-3
- PubChem: 12279
- ChEBI: 65478
- KNApSAcK: C00002975
- J-GLOBAL: J303.872F
